# LBA0573 regulon

Organism: Lactobacillus salivarius subsp. salivarius UCC118
Source: RegPrecise 3
Regulator type: Transcription factor
Size: 3 genes in 1 operons
Method: comparative genomics reconstruction; positions are relative to the first gene's start codon

Regulated operons:
- LBA0573-LBA0574-LBA0575. Sites: TAATCTCTATAGGGACTA at -68 (score 5.8); AAGTCTACACAAGGACTA at -31 (score 4.5). Genes: LBA0573 (LSL_0031): Predicted multidrug resistance transcriptional regulator, MarR family; LBA0574 (LSL_0032): Predicted multidrug ABC transporter, ATP-binding and permease protein; LBA0575 (LSL_0033): Predicted multidrug ABC transporter, ATP-binding and permease protein.

Biological process: Multidrug resistance
Regulator family: MarR
Regulator locus tag: LSL_0031
Regulog: LBA0573 - Lactobacillaceae
